MNXR203399: reaction in the MetaNetX namespace

Reaction: a 3-O-[beta-D-galactosyl-(1->3)-N-acetyl-alpha-D-galactosaminyl]-L-threonyl-[protein] + CMP-N-acetyl-beta-neuraminate = CMP + a 3-O-{beta-D-galactosyl-(1->3)-[N-acetyl-alpha-neuraminosyl-(2->6)]-N-acetyl-alpha-D-galactosaminyl}-L-threonyl-[protein]
Not balanced or not checked.
Compounds:
- a 3-O-[beta-D-galactosyl-(1->3)-N-acetyl-alpha-D-galactosaminyl]-L-threonyl-[protein] (MNXM1090780; rheaG:13923)
- CMP-N-acetyl-beta-neuraminate (MNXM1103953; chebi:57812), C20H29N4O16P, charge -2, SMILES CC(=O)N[C@H]1[C@H]([C@H](O)[C@H](O)CO)O[C@](OP(=O)([O-])OC[C@H]2O[C@@H](N3C=CC(N)=NC3=O)[C@H](O)[C@@H]2O)(C(=O)[O-])C[C@@H]1O
- CMP (MNXM1103302; chebi:60377), C9H12N3O8P, charge -2, SMILES NC1=NC(=O)N([C@@H]2O[C@H](COP(=O)([O-])[O-])[C@@H](O)[C@H]2O)C=C1
- a 3-O-{beta-D-galactosyl-(1->3)-[N-acetyl-alpha-neuraminosyl-(2->6)]-N-acetyl-alpha-D-galactosaminyl}-L-threonyl-[protein] (MNXM1563476; rheaG:19722)

The same reaction in each source database:
- Rhea 81651: a 3-O-[beta-D-galactosyl-(1->3)-N-acetyl-alpha-D-galactosaminyl]-L-threonyl-[protein] + CMP-N-acetyl-beta-neuraminate = a 3-O-{beta-D-galactosyl-(1->3)-[N-acetyl-alpha-neuraminosyl-(2->6)]-N-acetyl-alpha-D-galactosaminyl}-L-threonyl-[protein] + CMP + H(+)
